Reaction: acetyl-CoA (MNXM1104266) + D-Amino-Acids (MNXM507461) = an N-acetyl-D-amino acid (MNXM4051) + CoA (MNXM727276)
Not balanced or not checked.

The same reaction in each source database:
- ModelSEED: Acetyl-CoA + D-Amino-Acids = CoA + H+ + N-Acetyl-D-amino acid

Names: D-amino acid acetyltransferase; D-AMINO-ACID-N-ACETYLTRANSFERASE-RXN.c; D-amino acid-alpha-N-acetyltransferase; D-amino-acid N-acetyltransferase; acetyl-CoA:D-amino-acid N-acetyltransferase
EC numbers: 2.3.1.36 (D-amino-acid N-acetyltransferase)
Source identifiers: ModelSEED rxn19364
MetaNetX MNXR175389
